Relations of Homo sapiens MAGEC2 in Comparative Toxicogenomics Database, through Pathway Commons

MAGEC2 is affected by 2,3,7,8-tetrachlorodibenzodioxine [PMID 21296121]; aflatoxin B1 [PMID 27153756]; benzo[a]pyrene [PMID 27901495]; bisphenol A [PMID 31601247]; kojic acid [PMID 16595896].